Reaction: H(+) + 4,4-dimethyl-5alpha-cholest-8-en-3beta-ol + O2 + NADPH = NADP(+) + 4alpha-hydroxymethyl-4beta-methyl-5alpha-cholest-8-en-3beta-ol + H2O
Mass and charge balanced.
Compounds:
- H(+) (MNXM1; mnx:PROTON), H, charge 1, SMILES [H+]
- 4,4-dimethyl-5alpha-cholest-8-en-3beta-ol (MNXM5534; chebi:87044), C29H50O, charge 0, SMILES CC(C)CCC[C@@H](C)[C@H]1CC[C@H]2C3=C(CC[C@]12C)[C@@]1(C)CC[C@H](O)C(C)(C)[C@@H]1CC3
- O2 (MNXM735438; chebi:15379), O2, charge 0, SMILES O=O
- NADPH (MNXM738702; chebi:57783), C21H26N7O17P3, charge -4, SMILES NC(=O)C1=CN([C@@H]2O[C@H](COP(=O)([O-])OP(=O)([O-])OC[C@H]3O[C@@H](N4C=NC5=C4N=CN=C5N)[C@H](OP(=O)([O-])[O-])[C@@H]3O)[C@@H](O)[C@H]2O)C=CC1
- NADP(+) (MNXM5; chebi:58349), C21H25N7O17P3, charge -3, SMILES NC(=O)C1=CC=C[N+]([C@@H]2O[C@H](COP(=O)([O-])OP(=O)([O-])OC[C@H]3O[C@@H](N4C=NC5=C4N=CN=C5N)[C@H](OP(=O)([O-])[O-])[C@@H]3O)[C@@H](O)[C@H]2O)=C1
- 4alpha-hydroxymethyl-4beta-methyl-5alpha-cholest-8-en-3beta-ol (MNXM726095; chebi:87045), C29H50O2, charge 0, SMILES CC(C)CCC[C@@H](C)[C@H]1CC[C@H]2C3=C(CC[C@]12C)[C@@]1(C)CC[C@H](O)[C@@](C)(CO)[C@@H]1CC3
- H2O (WATER; mnx:WATER), H2O, charge 0, SMILES [H]O[H]

The same reaction in each source database:
- ModelSEED: NADPH + O2 + H+ + 4,4-Dimethyl-5alpha-cholesta-8-en-3beta-ol = H2O + NADP + 4alpha-hydroxymethyl-4beta-methyl-5alpha-cholesta-8-en-3beta-ol

Names: RXN66-15.c.metaexp.NADP_NADPH; RXN66-15.e.metaexp.NADP_NADPH; RXN66-15.r.metaexp.NADP_NADPH
EC numbers: 1.14.13.72 (Transferred entry: 1.14.18.9)
Source identifiers: ModelSEED rxn37461, ModelSEED rxn37463, ModelSEED rxn37465
MetaNetX MNXR182370
